Pathway figure: Proposed model of DELLAs-DOF6-GA20ox3 module in A. thaliana
Paper: Allelic variations in GA20ox3 regulate fruit length and seed germination timing for high-altitude adaptation in Arabidopsis thaliana. Xuemeng Gao, et al. Nat Commun. 2025;16(NA). PMC12125310, F6
Text mining of the figure suggests these Homo sapiens genes: SPRING1, TRIM9, HAP1, APEX1, NFYA, NFYB

Caption: The transcript of the gibberellin biosynthetic gene GA20ox3 is negatively feedback-regulated by DELLA proteins in a DOF6-dependent manner. The DOF6-GA20ox3-mediated GA signaling pathway is influenced by cold. SNPs in the GA20ox3 promoter region affect the recognition efficiency of DOF6, causing differences in fruit length and seed germination timing. Hap1/4 and Hap2/3 have developed distinct adaptive mechanisms to cope with variations in cold exposure duration resulting from differences in high and low altitudes
